Data on one enzyme class from the literature (BRENDA) (part 29 of 30)
Reaction: [a protein]-serine/threonine phosphate + H2O = [a protein]-serine/threonine + phosphate

Enzyme: EC 3.1.3.16: protein-serine/threonine phosphatase.
Names used:
- PPP; Arabidopsis thaliana, Debaryomyces hansenii [Uhrig 2013, Chawla 2017]
- PPP phosphatase; Homo sapiens [Rogers 2006]
- PPP1; Homo sapiens [Gregorio 2014]
- PPP1CA (isoform); Homo sapiens [Gregorio 2014]
- Ppp1calpha; Homo sapiens [Cohen 2004]
- PPP1CB (isoform); Homo sapiens [Gregorio 2014]
- Ppp1cbeta; Homo sapiens [Cohen 2004]
- PPP1CC; Schistosoma japonicum [Zhao 2018]
- PPP1CC (isoform); Homo sapiens [Gregorio 2014]
- Ppp1cgamma; Homo sapiens [Cohen 2004]
- PPP2CA (protein phosphatase 2 catalytic subunit alpha); Homo sapiens [Wang 2008a]
- Ppp2calpha; Homo sapiens [Cohen 2004]
- Ppp2cbeta; Homo sapiens [Cohen 2004]
- PPP3; Saccharomyces cerevisiae, Schizosaccharomyces pombe, Candida albicans, Cryptococcus neoformans, Homo sapiens [Hilioti 2004, Liu 2005, Wang 2008a]
- PPP3CA (protein phosphatase 3 catalytic subunit alpha); Homo sapiens [Wang 2008a]
- Ppp3calpha; Homo sapiens [Cohen 2004]
- Ppp3cbeta; Homo sapiens [Cohen 2004]
- Ppp3cgamma; Homo sapiens [Cohen 2004]
- PPP3R-like protein; Homo sapiens [Liu 2005]
- PPP3RL; Homo sapiens [Liu 2005]
- PPP4; Homo sapiens [Mihindukulasuriya 2004]
- Ppp4c; Homo sapiens [Cohen 2004]
- Ppp5; Homo sapiens [Zeke 2005, Yang 2005, Zhi 2015]
- Ppp5c; Homo sapiens [Cohen 2004, Zhi 2015]
- Ppp6c; Homo sapiens [Cohen 2004]
- Ppp7calpha; Homo sapiens [Cohen 2004]
- Ppp7cbeta; Homo sapiens [Cohen 2004]
- PppA; Pseudomonas aeruginosa [Janczarek 2018]
- PppL; Streptococcus mutans [Janczarek 2018]
- Ppq1; Saccharomyces cerevisiae [Shim 2014]
- PPT; Homo sapiens, Neurospora crassa, Rattus norvegicus [Cohen 2004, Chinkers 2004, Gentile 2006]
- PPT1; Saccharomyces cerevisiae [Suhre 2006]
- PptIp; Saccharomyces cerevisiae [Jeong 2003]
- PPX; Homo sapiens [Cohen 2004, Mihindukulasuriya 2004]
- PPZ1; Candida albicans [Chen 2016b]
- PR55gamma (protein phosphatase 2A subunit); Homo sapiens [Eichhorn 2007]
- PR65 (structural core subunit of protein phosphatase 2A); Homo sapiens [Eichhorn 2009]
- PRL-1; Homo sapiens [Pulido 2008]
- protein phosphatase; Rattus norvegicus, Neurospora crassa, Saccharolobus solfataricus [Zhang 2005a, Ichikawa 2004, Adhvaryu 2008, Kennelly 1993]
- protein phosphatase 1; Mus musculus, Homo sapiens, Gallus gallus, Oryctolagus cuniculus, Rattus norvegicus, Saccharomyces cerevisiae, Sus scrofa, Ebola virus sp., Plasmodium falciparum [Haneda 2004, Terrak 2004, Xie 2006, Kochinyan 2007, Toole 2007, Meiselbach 2006, Suhre 2006, Jideama 2006, Kitatani 2007, Hurley 2007, Rivera 2007, Shmueli 2006, Yi 2008, Sahin 2008, Xie 2009, McWhirter 2008, Kelker 2009, Traweger 2008, De Wever 2014, Peti 2013, Ilinykh 2014, Gregorio 2014, Peti 2015, Hollin 2016]
- protein phosphatase 1-like; Homo sapiens [Jin 2004]
- protein phosphatase 1alpha; Mus musculus, Homo sapiens [Liu 2006]
- protein phosphatase 1gamma; Homo sapiens [Kuroda 2007]
- protein phosphatase 1L; Homo sapiens [Jin 2004]
- protein phosphatase 2; Homo sapiens [Wang 2008a, Sahin 2008]
- protein phosphatase 2A; Oryctolagus cuniculus, Mus musculus, Homo sapiens, Rattus norvegicus, Oryza sativa, Xenopus laevis, Tulipa gesneriana, Neurospora crassa, Fusarium verticillioides, Arabidopsis thaliana, Saccharomyces cerevisiae, Drosophila melanogaster, Ipomoea batatas [Hall 2006, Haneda 2004, Van Kanegan 2005, Thelin 2005, Takahashi 2006, Crossthwaite 2006, Yu 2005, Escargueil 2007, Codreanu 2006, Kochinyan 2007, Baek 2007, Miglietta 2006, Bos 2006, Avci 2007, Azad 2006, Jang 2007, Ricotta 2008, Choi 2008, Chen 2007, Cho 2007, Foley 2007, Blakeslee 2008, Hombauer 2007, Dimitropoulou 2007, Deng 2009a]
- protein phosphatase 2A; further papers [Yi 2008, Brandt 2008, Kim 2008, Gushiken 2008, Pal 2008, Yoo 2008, Kelker 2009, Wang 2008b, Wilkerson 2008, Zhao 2008, Li 2008, Xu 2008, Van Kanegan 2009, Li 2009, Martin 2008, Rubiolo 2012, Shi 2012, Sents 2013, Amsailale 2014, Haeseleer 2013, Taira 2013, Kasa 2013, Chen 2014, Hoffman 2017, Xu 2017]
- protein phosphatase 2A Calpha; Mus musculus [Okamura 2013]
- protein phosphatase 2A regulatory subunit B56alpha; Homo sapiens [Arnold 2006]
- protein phosphatase 2A-B; Drosophila melanogaster [Vereshchagina 2008]
- protein phosphatase 2B; Homo sapiens, Rattus norvegicus [Xie 2006, Yi 2008, Xie 2009, Hayashi 2009]
- protein phosphatase 2C; Homo sapiens, Arabidopsis thaliana [Jin 2004, Rogers 2006, Moes 2008, Cheng 2009]
- protein phosphatase 2C-type; Streptococcus pyogenes serotype M6 [Janczarek 2018]
- protein phosphatase 2Cdelta; Homo sapiens [Yamaguchi 2005, Yamaguchi 2006]
- protein phosphatase 2Ckappa; Homo sapiens [Dai 2006]
- protein phosphatase 3; Homo sapiens [Liu 2005, Wang 2008a]
- protein phosphatase 4; Drosophila melanogaster, Homo sapiens, Saccharomyces cerevisiae, Arabidopsis thaliana, Caenorhabditis elegans, Mus musculus [Cohen 2005, Mihindukulasuriya 2004, Mourtada-Maarabouni 2008, Chen 2008a, Toyo-oka 2008]
- protein phosphatase 5; Rattus norvegicus, Homo sapiens, Trypanosoma brucei [Bahl 2001, Zeke 2005, Yang 2005, Golden 2008a, Kang 2009, Jones 2008]
- protein phosphatase 5 (contains a tetratricopeptide domain N-terminal to its phosphatase domain helping to maintain PP5 in an auto-inhibited conformation); Homo sapiens [Shah 2006]
- protein phosphatase 6; Homo sapiens [Kajino 2006, Stefansson 2008]
- protein phosphatase 7; Arabidopsis thaliana [Genoud 2008]
- protein phosphatase T; Rattus norvegicus [Gentile 2006]
- protein phosphatase TI; Saccharomyces cerevisiae [Jeong 2003]
- protein phosphatase type 2A; Homo sapiens [Eichhorn 2009, Volpe 2009]
- protein phosphatase type 2C; Candida albicans [Fan 2009]
- protein phosphatase-1; Homo sapiens, Cavia porcellus, Mus musculus, Rattus norvegicus [Gibbons 2005, Huang 2008, Fortwendel 2009, Tanuma 2008, Eto 2009, Nicolaou 2009b]
- protein phosphatase-1c gamma2 (isoform of protein phosphatase 1); Mus musculus [Hrabchak 2007]
- protein phosphatase-2A; Rattus norvegicus, Homo sapiens, Mus musculus [El-Armouche 2006, Tao 2006, Volpe 2009, Kilili 2010]
- protein serine/threonine; Homo sapiens [Peti 2015]
- protein serine/threonine phosphatase; Drosophila melanogaster, Mus musculus, Homo sapiens, Neurospora crassa, Lingulodinium polyedra, Rattus norvegicus, Saccharomyces cerevisiae, Bos taurus [Gallego 2005, Gentile 2006, Hombauer 2007, Zhang 2013]

References:
[Jeong 2003] Jeong, J.Y.; Johns, J.; Sinclair, C.; Park, J.M.; Rossie, S. Characterization of Saccharomyces cerevisiae protein Ser/Thr phosphatase T1 and comparison to its mammalian homolog PP5 (2003), BMC Cell Biol., 4, 3.
[Bahl 2001] Bahl, R.; Bradley, K.C.; Thompson, K.J.; Swain, R.A.; Rossie, S.; Meisel, R.L. Localization of protein Ser/Thr phosphatase 5 in rat brain (2001), Brain Res. Mol. Brain Res., 90, 101-109.
[Cohen 2004] Cohen, P.T.W Overview of protein serine/threonine phosphatases (2004), Topics in Current Genetics (Arino, J. , Alexander, D. R. Eds. ) Springer, 5, 1-20.
[Chinkers 2004] Chinkers, M. PP5: the TPR phosphatase (2004), Topics in Current Genetics (Arino, J. , Alexander, D. R. Eds. ) Springer, 5, 107-130.
[Hilioti 2004] Hilioti, Z.; Cunningham, K.W. Calcineurin: roles of the Ca2+/calmodulin-dependent protein phosphatase in diverse eukaryotes (2004), Topics in Current Genetics (Arino, J. , Alexander, D. R. Eds. ) Springer, 5, 73-90.
[Zeke 2005] Zeke, T.; Morrice, N.; Vazquez-Martin, C.; Cohen, P.T. Human protein phosphatase 5 dissociates from heat-shock proteins and is proteolytically activated in response to arachidonic acid and the microtubule-depolymerizing drug nocodazole (2005), Biochem. J., 385, 45-56.
[Yamaguchi 2005] Yamaguchi, H.; Minopoli, G.; Demidov, O.N.; Chatterjee, D.K.; Anderson, C.W.; Durell, S.R.; Appella, E. Substrate specificity of the human protein phosphatase 2Cdelta, Wip1 (2005), Biochemistry, 44, 5285-5294.
[Hall 2006] Hall, D.D.; Feekes, J.A.; Arachchige Don, A.S.; Shi, M.; Hamid, J.; Chen, L.; Strack, S.; Zamponi, G.W.; Horne, M.C.; Hell, J.W. Binding of protein phosphatase 2A to the L-type calcium channel Cav1.2 next to Ser1928, its main PKA site, is critical for Ser1928 dephosphorylation (2006), Biochemistry, 45, 3448-3459.
[Zhang 2005a] Zhang, X.; Wu, J.; Lei, Y.; Fang, L.; Willis, W.D. Protein phosphatase modulates the phosphorylation of spinal cord NMDA receptors in rats following intradermal injection of capsaicin (2005), Brain Res. Mol. Brain Res., 138, 264-272.
[Gallego 2005] Gallego, M.; Virshup, D.M. Protein serine/threonine phosphatases: life, death, and sleeping (2005), Curr. Opin. Cell Biol., 17, 197-202.
[Yang 2005] Yang, J.; Roe, S.M.; Cliff, M.J.; Williams, M.A.; Ladbury, J.E.; Cohen, P.T.; Barford, D. Molecular basis for TPR domain-mediated regulation of protein phosphatase 5 (2005), EMBO J., 24, 1-10.
[Haneda 2004] Haneda, M.; Kojima, E.; Nishikimi, A.; Hasegawa, T.; Nakashima, I.; Isobe, K. Protein phosphatase 1, but not protein phosphatase 2A, dephosphorylates DNA-damaging stress-induced phospho-serine 15 of p53 (2004), FEBS Lett., 567, 171-174.
[Cohen 2005] Cohen, P.T.; Philp, A.; Vazquez-Martin, C. Protein phosphatase 4 - from obscurity to vital functions (2005), FEBS Lett., 579, 3278-3286.
[Ichikawa 2004] Ichikawa, E.; Tsurusaki, Y.; Yamaguchi, M. Suppressive effect of regucalcin on protein phosphatase activity in the heart cytosol of normal and regucalcin transgenic rats (2004), Int. J. Mol. Med., 13, 289-293.
[Mihindukulasuriya 2004] Mihindukulasuriya, K.A.; Zhou, G.; Qin, J.; Tan, T.H. Protein phosphatase 4 interacts with and down-regulates insulin receptor substrate 4 following tumor necrosis factor-alpha stimulation (2004), J. Biol. Chem., 279, 46588-46594.
[Gibbons 2005] Gibbons, J.A.; Weiser, D.C.; Shenolikar, S. Importance of a surface hydrophobic pocket on protein phosphatase-1 catalytic subunit in recognizing cellular regulators (2005), J. Biol. Chem., 280, 15903-15911.
[Van Kanegan 2005] Van Kanegan, M.J.; Adams, D.G.; Wadzinski, B.E.; Strack, S. Distinct protein phosphatase 2A heterotrimers modulate growth factor signaling to extracellular signal-regulated kinases and Akt (2005), J. Biol. Chem., 280, 36029-36036.
[Thelin 2005] Thelin, W.R.; Kesimer, M.; Tarran, R.; Kreda, S.M.; Grubb, B.R.; Sheehan, J.K.; Stutts, M.J.; Milgram, S.L. The cystic fibrosis transmembrane conductance regulator is regulated by a direct interaction with the protein phosphatase 2A (2005), J. Biol. Chem., 280, 41512-41520.
[Takahashi 2006] Takahashi, K.; Nakajima, E.; Suzuki, K. Involvement of protein phosphatase 2A in the maintenance of E-cadherin-mediated cell-cell adhesion through recruitment of IQGAP1 (2006), J. Cell. Physiol., 206, 814-820.
[Jin 2004] Jin, F.; Ji, C.; Liu, L.; Dai, J.; Gu, S.; Sun, X.; Xie, Y.; Mao, Y. Molecular cloning and characterization of a novel human protein phosphatase 2C cDNA (PP2C epsilon) (2004), Mol. Biol. Rep., 31, 197-202.
[Liu 2005] Liu, L.; Zhang, J.; Yuan, J.; Dang, Y.; Yang, C.; Chen, X.; Xu, J.; Yu, L. Characterization of a human regulatory subunit of protein phosphatase 3 gene (PPP3RL) expressed specifically in testis (2005), Mol. Biol. Rep., 32, 41-45.
[Arnold 2006] Arnold, H.K.; Sears, R.C. Protein phosphatase 2A regulatory subunit B56alpha associates with c-myc and negatively regulates c-myc accumulation (2006), Mol. Cell. Biol., 26, 2832-2844.
[Crossthwaite 2006] Crossthwaite, A.J.; Ciruela, A.; Rayner, T.F.; Cooper, D.M. A direct interaction between the N terminus of adenylyl cyclase AC8 and the catalytic subunit of protein phosphatase 2A (2006), Mol. Pharmacol., 69, 608-617.
[Terrak 2004] Terrak, M.; Kerff, F.; Langsetmo, K.; Tao, T.; Dominguez, R. Structural basis of protein phosphatase 1 regulation (2004), Nature, 429, 780-784.
[Yu 2005] Yu, R.M.K.; Wong, M.M.; Jack, R.W.; Kong, R.Y. Structure, evolution and expression of a second subfamily of protein phosphatase 2A catalytic subunit genes in the rice plant (Oryza sativa L.) (2005), Planta, 222, 757-768.
[Gentile 2006] Gentile, S.; Darden, T.; Erxleben, C.; Romeo, C.; Russo, A.; Martin, N.; Rossie, S.; Armstrong, D.L. Rac GTPase signaling through the PP5 protein phosphatase (2006), Proc. Natl. Acad. Sci. USA, 103, 5202-5206.
[El-Armouche 2006] El-Armouche, A.; Bednorz, A.; Pamminger, T.; Ditz, D.; Didie, M.; Dobrev, D.; Eschenhagen, T. Role of calcineurin and protein phosphatase-2A in the regulation of phosphatase inhibitor-1 in cardiac myocytes (2006), Biochem. Biophys. Res. Commun., 346, 700-706.
[Escargueil 2007] Escargueil, A.E.; Larsen, A.K. Mitosis-specific MPM-2 phosphorylation of DNA topoisomerase IIalpha is regulated directly by protein phosphatase 2A (2007), Biochem. J., 403, 235-242.
[Codreanu 2006] Codreanu, S.G.; Adams, D.G.; Dawson, E.S.; Wadzinski, B.E.; Liebler, D.C. Inhibition of protein phosphatase 2A activity by selective electrophile alkylation damage (2006), Biochemistry, 45, 10020-10029.
[Yamaguchi 2006] Yamaguchi, H.; Durell, S.R.; Feng, H.; Bai, Y.; Anderson, C.W.; Appella, E. Development of a substrate-based cyclic phosphopeptide inhibitor of protein phosphatase 2Cdelta, Wip1 (2006), Biochemistry, 45, 13193-13202.
[Hrabchak 2007] Hrabchak, C.; Henderson, H.; Varmuza, S. A testis specific isoform of endophilin B1, endophilin B1t, interacts specifically with protein phosphatase-1c gamma2 in mouse testis and is abnormally expressed in PP1c gamma null mice (2007), Biochemistry, 46, 4635-4644.
[Xie 2006] Xie, X.J.; Xue, C.Z.; Huang, W.; Yu, D.Y.; Wei, Q. The beta12-beta13 loop is a key regulatory element for the activity and properties of the catalytic domain of protein phosphatase 1 and 2B (2006), Biol. Chem., 387, 1461-1467.
[Kochinyan 2007] Kochinyan, S.; Sun, L.; Ghosh, I.; Barshevsky, T.; Xu, J.; Xu, M.Q. Use of intein-mediated phosphoprotein arrays to study substrate specificity of protein phosphatases (2007), Biotechniques, 42, 63-69.
[Baek 2007] Baek, S.; Seeling, J.M. Identification of a novel conserved mixed-isoform B56 regulatory subunit and spatiotemporal regulation of protein phosphatase 2A during Xenopus laevis development (2007), BMC Dev. Biol., 7, 139.
[Miglietta 2006] Miglietta, A.; Bozzo, F.; Gabriel, L.; Bocca, C.; Canuto, R.A. Extracellular signal-regulated kinase 1/2 and protein phosphatase 2A are involved in the antiproliferative activity of conjugated linoleic acid in MCF-7 cells (2006), Br. J. Nutr., 96, 22-27.
[Bos 2006] Bos, C.L.; Diks, S.H.; Hardwick, J.C.; Walburg, K.V.; Peppelenbosch, M.P.; Richel, D.J. Protein phosphatase 2A is required for mesalazine-dependent inhibition of Wnt/beta-catenin pathway activity (2006), Carcinogenesis, 27, 2371-2382.
[Toole 2007] Toole, B.J.; Cohen, P.T. The skeletal muscle-specific glycogen-targeted protein phosphatase 1 plays a major role in the regulation of glycogen metabolism by adrenaline in vivo (2007), Cell. Signal., 19, 1044-1055.
[Meiselbach 2006] Meiselbach, H.; Sticht, H.; Enz, R. Structural analysis of the protein phosphatase 1 docking motif: molecular description of binding specificities identifies interacting proteins (2006), Chem. Biol., 13, 49-59.
[Avci 2007] Avci, C.B.; Sahin, F.; Gunduz, C.; Selvi, N.; Aydin, H.H.; Oktem, G.; Topcuoglu, N.; Saydam, G. Protein phosphatase 2A (PP2A) has a potential role in CAPE-induced apoptosis of CCRF-CEM cells via effecting human telomerase reverse transcriptase activity (2007), Hematology, 12, 519-525.
[Suhre 2006] Suhre, M.H.; Wegele, H.; Wandinger, S.K. Expression, purification and refolding of the phosphatase domain of protein phosphatase 1 (Ppt1) from Saccharomyces cerevisiae (2006), Int. J. Biol. Macromol., 39, 23-28.
[Jideama 2006] Jideama, N.M.; Crawford, B.H.; Hussain, A.K.; Raynor, R.L. Dephosphorylation specificities of protein phosphatase for cardiac troponin I, troponin T, and sites within troponin T (2006), Int. J. Biol. Sci., 2, 1-9.
[Dai 2006] Dai, J.; Zhang, J.; Sun, Y.; Wu, Q.; Sun, L.; Ji, C.; Gu, S.; Feng, C.; Xie, Y.; Mao, Y. Characterization of a novel human protein phosphatase 2C family member, PP2Ckappa (2006), Int. J. Mol. Med., 17, 1117-1123.
[Azad 2006] Azad, M.A.; Sawa, Y.; Ishikawa, T.; Shibata, H. Purification and characterization of protein phosphatase 2A from petals of the tulip Tulipa gesnerina (2006), J. Biochem. Mol. Biol., 39, 671-676.
[Kajino 2006] Kajino, T.; Ren, H.; Iemura, S.; Natsume, T.; Stefansson, B.; Brautigan, D.L.; Matsumoto, K.; Ninomiya-Tsuji, J. Protein phosphatase 6 down-regulates TAK1 kinase activation in the IL-1 signaling pathway (2006), J. Biol. Chem., 281, 39891-39896.
[Kitatani 2007] Kitatani, K.; Idkowiak-Baldys, J.; Hannun, Y.A. Mechanism of inhibition of sequestration of protein kinase C alpha/betaII by ceramide. Roles of ceramide-activated protein phosphatases and phosphorylation/dephosphorylation of protein kinase C alpha/betaII on threonine 638/641 (2007), J. Biol. Chem., 282, 20647-20656.
[Jang 2007] Jang, Y.J.; Ji, J.H.; Choi, Y.C.; Ryu, C.J.; Ko, S.Y. Regulation of Polo-like kinase 1 by DNA damage in mitosis. Inhibition of mitotic PLK-1 by protein phosphatase 2A (2007), J. Biol. Chem., 282, 2473-2482.
[Hurley 2007] Hurley, T.D.; Yang, J.; Zhang, L.; Goodwin, K.D.; Zou, Q.; Cortese, M.; Dunker, A.K.; DePaoli-Roach, A.A. Structural basis for regulation of protein phosphatase 1 by inhibitor-2 (2007), J. Biol. Chem., 282, 28874-28883.
[Ricotta 2008] Ricotta, D.; Hansen, J.; Preiss, C.; Teichert, D.; Hoening, S. Characterization of a protein phosphatase 2A holoenzyme (PP2A) that dephosphorylates the clathrin adaptors AP-1 and AP-2 (2008), J. Biol. Chem., 283, 5510-551.
[Tao 2006] Tao, G.Z.; Toivola, D.M.; Zhou, Q.; Strnad, P.; Xu, B.; Michie, S.A.; Omary, M.B. Protein phosphatase-2A associates with and dephosphorylates keratin 8 after hyposmotic stress in a site- and cell-specific manner (2006), J. Cell Sci., 119, 1425-1432.
[Rogers 2006] Rogers, J.P.; Beuscher, A.E.; Flajolet, M.; McAvoy, T.; Nairn, A.C.; Olson, A.J.; Greengard, P. Discovery of protein phosphatase 2C inhibitors by virtual screening (2006), J. Med. Chem., 49, 1658-1667.
[Rivera 2007] Rivera, J.; Abrams, C.; Hernaez, B.; Alcazar, A.; Escribano, J.M.; Dixon, L.; Alonso, C. The MyD116 African swine fever virus homologue interacts with the catalytic subunit of protein phosphatase 1 and activates its phosphatase activity (2007), J. Virol., 81, 2923-2929.
[Choi 2008] Choi, Y.E.; Shim, W.B. Functional characterization of Fusarium verticillioides CPP1, a gene encoding a putative protein phosphatase 2A catalytic subunit (2008), Microbiology, 154, 326-336.
[Liu 2006] Liu, C.W.; Wang, R.H.; Berndt, N. Protein phosphatase 1alpha activity prevents oncogenic transformation (2006), Mol. Carcinog., 45, 648-656.
[Shmueli 2006] Shmueli, A.; Gdalyahu, A.; Sapoznik, S.; Sapir, T.; Tsukada, M.; Reiner, O. Site-specific dephosphorylation of doublecortin (DCX) by protein phosphatase 1 (PP1) (2006), Mol. Cell. Neurosci., 32, 15-26.
[Chen 2007] Chen, Y.; Xu, Y.; Bao, Q.; Xing, Y.; Li, Z.; Lin, Z.; Stock, J.B.; Jeffrey, P.D.; Shi, Y. Structural and biochemical insights into the regulation of protein phosphatase 2A by small t antigen of SV40 (2007), Nat. Struct. Mol. Biol., 14, 527-534.
[Cho 2007] Cho, U.S.; Xu, W. Crystal structure of a protein phosphatase 2A heterotrimeric holoenzyme (2007), Nature, 445, 53-57.
[Foley 2007] Foley, T.D.; Petro, L.A.; Stredny, C.M.; Coppa, T.M. Oxidative inhibition of protein phosphatase 2A activity: role of catalytic subunit disulfides (2007), Neurochem. Res., 32, 1957-1964.
[Blakeslee 2008] Blakeslee, J.J.; Zhou, H.W.; Heath, J.T.; Skottke, K.R.; Barrios, J.A.; Liu, S.Y.; Delong, A. Specificity of RCN1-mediated protein phosphatase 2A regulation in meristem organization and stress response in roots (2008), Plant Physiol., 146, 539-553.
[Hombauer 2007] Hombauer, H.; Weismann, D.; Mudrak, I.; Stanzel, C.; Fellner, T.; Lackner, D.H.; Ogris, E. Generation of active protein phosphatase 2A is coupled to holoenzyme assembly (2007), PLoS Biol., 5, e155.
[Eichhorn 2007] Eichhorn, P.J.; Creyghton, M.P.; Wilhelmsen, K.; van Dam, H.; Bernards, R. A RNA interference screen identifies the protein phosphatase 2A subunit PR55gamma as a stress-sensitive inhibitor of c-SRC (2007), PLoS Genet., 3, e218.
[Kuroda 2007] Kuroda, F.; Moss, J.; Vaughan, M. Regulation of brefeldin A-inhibited guanine nucleotide-exchange protein 1 (BIG1) and BIG2 activity via PKA and protein phosphatase 1gamma (2007), Proc. Natl. Acad. Sci. USA, 104, 3201-3206.
[Dimitropoulou 2007] Dimitropoulou, C.; West, L.; Field, M.B.; White, R.E.; Reddy, L.M.; Falck, J.R.; Imig, J.D. Protein phosphatase 2A and Ca2+-activated K+ channels contribute to 11,12-epoxyeicosatrienoic acid analog mediated mesenteric arterial relaxation (2007), Prostaglandins Other Lipid Mediat., 83, 50-61.
[Shah 2006] Shah, B.H.; Catt, K.J. Protein phosphatase 5 as a negative key regulator of Raf-1 activation (2006), Trends Endocrinol. Metab., 17, 382-384.
[Stefansson 2008] Stefansson, B.; Ohama, T.; Daugherty, A.E.; Brautigan, D.L. Protein phosphatase 6 regulatory subunits composed of ankyrin repeat domains (2008), Biochemistry, 47, 1442-1451.
[Golden 2008a] Golden, T.; Aragon, I.V.; Rutland, B.; Tucker, J.A.; Shevde, L.A.; Samant, R.S.; Zhou, G.; Amable, L.; Skarra, D.; Honkanen, R.E. Elevated levels of Ser/Thr protein phosphatase 5 (PP5) in human breast cancer (2008), Biochim. Biophys. Acta, 1782, 259-270.
[Mourtada-Maarabouni 2008] Mourtada-Maarabouni, M.; Williams, G.T. Protein phosphatase 4 regulates apoptosis, proliferation and mutation rate of human cells (2008), Biochim. Biophys. Acta, 1783, 1490-1502.
[Eichhorn 2009] Eichhorn, P.J.; Creyghton, M.P.; Bernards, R. Protein phosphatase 2A regulatory subunits and cancer (2009), Biochim. Biophys. Acta, 1795, 1-15.
[Wang 2008a] Wang, K.; Song, Y.; Chen, D.B.; Zheng, J. Protein phosphatase 3 differentially modulates vascular endothelial growth factor- and fibroblast growth factor 2-stimulated cell proliferation and signaling in ovine fetoplacental artery endothelial cells (2008), Biol. Reprod., 79, 704-710.
[Deng 2009a] Deng, X.; Gao, F.; May, W.S. Protein phosphatase 2A inactivates Bcl2s antiapoptotic function by dephosphorylation and up-regulation of Bcl2-p53 binding (2009), Blood, 113, 422-428.
[Yi 2008] Yi, K.D.; Simpkins, J.W. Protein phosphatase 1, protein phosphatase 2A, and calcineurin play a role in estrogen-mediated neuroprotection (2008), Endocrinology, 149, 5235-5243.
[Brandt 2008] Brandt, N.; Franke, K.; Johannes, S.; Buck, F.; Harder, S.; Hassel, B.; Nitsch, R.; Schumacher, S. B56beta, a regulatory subunit of protein phosphatase 2A, interacts with CALEB/NGC and inhibits CALEB/NGC-mediated dendritic branching (2008), FASEB J., 22, 2521-2533.
[Pulido 2008] Pulido, R.; Hooft van Huijsduijnen, R. Protein tyrosine phosphatases: dual-specificity phosphatases in health and disease (2008), FEBS J., 275, 848-866.
[Chen 2008a] Chen, L.; Dong, W.; Zou, T.; Ouyang, L.; He, G.; Liu, Y.; Qi, Y. Protein phosphatase 4 negatively regulates LPS cascade by inhibiting ubiquitination of TRAF6 (2008), FEBS Lett., 582, 2843-2849.
[Fan 2009] Fan, J.; Wu, M.; Jiang, L.; Shen, S.H. A serine/threonine protein phosphatase-like protein, CaPTC8, from Candida albicans defines a new PPM subfamily (2009), Gene, 430, 64-76.
[Adhvaryu 2008] Adhvaryu, K.K.; Selker, E.U. Protein phosphatase PP1 is required for normal DNA methylation in Neurospora (2008), Genes Dev., 22, 3391-3396.
[Sahin 2008] Sahin, F.; Celik, H.A.; Aydin, H.H.; Oktem, G.; Omay, S.B.; Saydam, G. The interaction between taxoids and serine/threonine protein phosphatase activities during taxan-induced apoptosis of HL 60 leukemic cells (2008), Hematology, 13, 215-223.
[Xie 2009] Xie, X.J.; Huang, W.; Xue, C.Z.; Wei, Q. The nonconserved N-terminus of protein phosphatase 2B confers its properties to protein phosphatase 1 (2009), IUBMB Life, 61, 178-183.
[McWhirter 2008] McWhirter, C.; Lund, E.A.; Tanifum, E.A.; Feng, G.; Sheikh, Q.I.; Hengge, A.C.; Williams, N.H. Mechanistic study of protein phosphatase-1 (PP1), a catalytically promiscuous enzyme (2008), J. Am. Chem. Soc., 130, 13673-13682.
[Kim 2008] Kim, S.I.; Kwak, J.H.; Wang, L.; Choi, M.E. Protein phosphatase 2A is a negative regulator of transforming growth factor-beta1-induced TAK1 activation in mesangial cells (2008), J. Biol. Chem., 283, 10753-10763.
[Gushiken 2008] Gushiken, F.C.; Patel, V.; Liu, Y.; Pradhan, S.; Bergeron, A.L.; Peng, Y.; Vijayan, K.V. Protein phosphatase 2A negatively regulates integrin alpha(IIb)beta(3) signaling (2008), J. Biol. Chem., 283, 12862-12869.
[Kang 2009] Kang, Y.; Lee, J.H.; Hoan, N.N.; Sohn, H.M.; Chang, I.Y.; You, H.J. Protein phosphatase 5 regulates the function of 53BP1 after NCS-induced DNA damage (2009), J. Biol. Chem., 284, 9845-9853.
[Toyo-oka 2008] Toyo-oka, K.; Mori, D.; Yano, Y.; Shiota, M.; Iwao, H.; Goto, H.; Inagaki, M.; Hiraiwa, N.; Muramatsu, M.; Wynshaw-Boris, A.; Yoshiki, A.; Hirotsune, S. Protein phosphatase 4 catalytic subunit regulates Cdk1 activity and microtubule organization via NDEL1 dephosphorylation (2008), J. Cell Biol., 180, 1133-1147.
[Pal 2008] Pal, G.; Paraz, M.T.; Kellogg, D.R. Regulation of Mih1/Cdc25 by protein phosphatase 2A and casein kinase 1 (2008), J. Cell Biol., 180, 931-945.
[Vereshchagina 2008] Vereshchagina, N.; Ramel, M.C.; Bitoun, E.; Wilson, C. The protein phosphatase PP2A-B subunit Widerborst is a negative regulator of cytoplasmic activated Akt and lipid metabolism in Drosophila (2008), J. Cell Sci., 121, 3383-3392.
[Yoo 2008] Yoo, S.J.; Jimenez, R.H.; Sanders, J.A.; Boylan, J.M.; Brautigan, D.L.; Gruppuso, P.A. The alpha4-containing form of protein phosphatase 2A in liver and hepatic cells (2008), J. Cell. Biochem., 105, 290-300.
[Kelker 2009] Kelker, M.S.; Page, R.; Peti, W. Crystal structures of protein phosphatase-1 bound to nodularin-R and tautomycin: a novel scaffold for structure-based drug design of serine/threonine phosphatase inhibitors (2009), J. Mol. Biol., 385, 11-21.
[Wang 2008b] Wang, N.; Leung, H.T.; Pak, W.L.; Carl, Y.T.; Wadzinski, B.E.; Shieh, B.H. Role of protein phosphatase 2A in regulating the visual signaling in Drosophila (2008), J. Neurosci., 28, 1444-1451.
[Wilkerson 2008] Wilkerson, J.E.; Satriotomo, I.; Baker-Herman, T.L.; Watters, J.J.; Mitchell, G.S. Okadaic acid-sensitive protein phosphatases constrain phrenic long-term facilitation after sustained hypoxia (2008), J. Neurosci., 28, 2949-2958.
[Zhao 2008] Zhao, J.; Wu, H.W.; Chen, Y.J.; Tian, H.P.; Li, L.X.; Han, X.; Guo, J. Protein phosphatase 2A-negative regulation of the protective signaling pathway of Ca2+/CaM-dependent ERK activation in cerebral ischemia (2008), J. Neurosci. Res., 86, 2733-2745.
[Li 2008] Li, Y.; Wei, H.; Hsieh, T.C.; Pallas, D.C. Cdc55p-mediated E4orf4 growth inhibition in Saccharomyces cerevisiae is mediated only in part via the catalytic subunit of protein phosphatase 2A (2008), J. Virol., 82, 3612-3623.
[Xu 2008] Xu, Y.; Chen, Y.; Zhang, P.; Jeffrey, P.D.; Shi, Y. Structure of a protein phosphatase 2A holoenzyme: insights into B55-mediated Tau dephosphorylation (2008), Mol. Cell, 31, 873-885.
[Van Kanegan 2009] Van Kanegan, M.J.; Strack, S. The protein phosphatase 2A regulatory subunits B'beta and B'delta mediate sustained TrkA neurotrophin receptor autophosphorylation and neuronal differentiation (2009), Mol. Cell. Biol., 29, 662-674.
[Li 2009] Li, H.; Okamoto, K.; Peart, M.J.; Prives, C. Lysine-independent turnover of cyclin G1 can be stabilized by Balpha subunits of protein phosphatase 2A (2009), Mol. Cell. Biol., 29, 919-928.
[Jones 2008] Jones, C.; Anderson, S.; Singha, U.K.; Chaudhuri, M. Protein phosphatase 5 is required for Hsp90 function during proteotoxic stresses in Trypanosoma brucei (2008), Parasitol. Res., 102, 835-844.
[Moes 2008] Moes, D.; Himmelbach, A.; Korte, A.; Haberer, G.; Grill, E. Nuclear localization of the mutant protein phosphatase abi1 is required for insensitivity towards ABA responses in Arabidopsis (2008), Plant J., 54, 806-819.
[Genoud 2008] Genoud, T.; Santa Cruz, M.T.; Kulisic, T.; Sparla, F.; Fankhauser, C.; Metraux, J.P. The protein phosphatase 7 regulates phytochrome signaling in Arabidopsis (2008), PLoS ONE, 3, e2699.
[Traweger 2008] Traweger, A.; Wiggin, G.; Taylor, L.; Tate, S.A.; Metalnikov, P.; Pawson, T. Protein phosphatase 1 regulates the phosphorylation state of the polarity scaffold Par-3 (2008), Proc. Natl. Acad. Sci. USA, 105, 10402-10407.
[Martin 2008] Martin, M.; Potente, M.; Janssens, V.; Vertommen, D.; Twizere, J.C.; Rider, M.H.; Goris, J.; Dimmeler, S.; Kettmann, R.; Dequiedt, F. Protein phosphatase 2A controls the activity of histone deacetylase 7 during T cell apoptosis and angiogenesis (2008), Proc. Natl. Acad. Sci. USA, 105, 4727-4732.
[Huang 2008] Huang, H.S.; Lee, E.Y. Protein phosphatase-1 inhibitor-3 is an in vivo target of caspase-3 and participates in the apoptotic response (2008), J. Biol. Chem., 283, 18135-18146.
[Cheng 2009] Cheng, W.H.; Chiang, M.H.; Hwang, S.G.; Lin, P.C. Antagonism between abscisic acid and ethylene in Arabidopsis acts in parallel with the reciprocal regulation of their metabolism and signaling pathways (2009), Plant Mol. Biol., 71, 61-80.
[Volpe 2009] Volpe, G.; Cotroneo, E.; Moscone, D.; Croci, L.; Cozzi, L.; Ciccaglioni, G.; Palleschi, G. A bienzyme electrochemical probe for flow injection analysis of okadaic acid based on protein phosphatase-2A inhibition: an optimization study (2009), Anal. Biochem., 385, 50-56.
[Fortwendel 2009] Fortwendel, J.R.; Juvvadi, P.R.; Pinchai, N.; Perfect, B.Z.; Alspaugh, J.A.; Perfect, J.R.; Steinbach, W.J. Differential effects of inhibiting chitin and 1,3-{beta}-D-glucan synthesis in ras and calcineurin mutants of Aspergillus fumigatus (2009), Antimicrob. Agents Chemother., 53, 476-482.
[Tanuma 2008] Tanuma, N.; Kim, S.E.; Beullens, M.; Tsubaki, Y.; Mitsuhashi, S.; Nomura, M.; Kawamura, T.; Isono, K.; Koseki, H.; Sato, M.; Bollen, M.; Kikuchi, K.; Shima, H. Nuclear inhibitor of protein phosphatase-1 (NIPP1) directs protein phosphatase-1 (PP1) to dephosphorylate the U2 small nuclear ribonucleoprotein particle (snRNP) component, spliceosome-associated protein 155 (Sap155) (2008), J. Biol. Chem., 283, 35805-35814.
[Hayashi 2009] Hayashi, H.; Campenot, R.B.; Vance, D.E.; Vance, J.E. Protection of neurons from apoptosis by apolipoprotein E-containing lipoproteins does not require lipoprotein uptake and involves activation of phospholipase Cgamma1 and inhibition of calcineurin (2009), J. Biol. Chem., 284, 29605-29613.
[Eto 2009] Eto, M. Regulation of cellular protein phosphatase-1 (PP1) by phosphorylation of the CPI-17 family, C-kinase-activated PP1 inhibitors (2009), J. Biol. Chem., 284, 35273-35277.
[Kilili 2010] Kilili, G.K.; Kyriakis, J.M. Mammalian Ste20-like kinase (Mst2) indirectly supports Raf-1/ERK pathway activity via maintenance of protein phosphatase-2A catalytic subunit levels and consequent suppression of inhibitory Raf-1 phosphorylation (2010), J. Biol. Chem., 285, 15076-15087.
[Nicolaou 2009b] Nicolaou, P.; Hajjar, R.J.; Kranias, E.G. Role of protein phosphatase-1 inhibitor-1 in cardiac physiology and pathophysiology (2009), J. Mol. Cell. Cardiol., 47, 365-371.
[Kennelly 1993] Kennelly, P.J.; Oxenrider, K.A.; Leng, J.; Cantwell, J.S.; Zhao, N. Identification of a serine/threonine-specific protein phosphatase from the archaebacterium Sulfolobus solfataricus (1993), J. Biol. Chem., 268, 6505-6510.
[Rubiolo 2012] Rubiolo, J.A.; Lopez-Alonso, H.; Alfonso, A.; Vega, F.V.; Vieytes, M.R.; Botana, L.M. Characterization and activity determination of the human protein phosphatase 2A catalytic subunit alpha expressed in insect larvae (2012), Appl. Biochem. Biotechnol., 167, 918-928.
[Shi 2012] Shi, J.; Gu, P.; Zhu, Z.; Liu, J.; Chen, Z.; Sun, X.; Chen, W.; Gao, X.; Zhang, Z. Protein phosphatase 2A effectively modulates basal L-type Ca2+ current by dephosphorylating Cav1.2 at serine 1866 in mouse cardiac myocytes (2012), Biochem. Biophys. Res. Commun., 418, 792-798.
[Shim 2014] Shim, E.; Park, S.H. Identification of a novel Ser/Thr protein phosphatase Ppq1 as a negative regulator of mating MAP kinase pathway in Saccharomyces cerevisiae (2014), Biochem. Biophys. Res. Commun., 443, 252-258.
[De Wever 2014] De Wever, V.; Nasa, I.; Chamousset, D.; Lloyd, D.; Nimick, M.; Xu, H.; Trinkle-Mulcahy, L.; Moorhead, G.B. The human mitotic kinesin KIF18A binds protein phosphatase 1 (PP1) through a highly conserved docking motif (2014), Biochem. Biophys. Res. Commun., 453, 432-437.
[Zhang 2013] Zhang, M.; Yogesha, S.D.; Mayfield, J.E.; Gill, G.N.; Zhang, Y. Viewing serine/threonine protein phosphatases through the eyes of drug designers (2013), FEBS J., 280, 4739-4760.
[Peti 2013] Peti, W.; Nairn, A.C.; Page, R. Structural basis for protein phosphatase 1 regulation and specificity (2013), FEBS J., 280, 596-611.
[Sents 2013] Sents, W.; Ivanova, E.; Lambrecht, C.; Haesen, D.; Janssens, V. The biogenesis of active protein phosphatase 2A holoenzymes: a tightly regulated process creating phosphatase specificity (2013), FEBS J., 280, 644-661.
[Amsailale 2014] Amsailale, R.; Beyaert, M.; Smal, C.; Janssens, V.; Van Den Neste, E.; Bontemps, F. Protein phosphatase 2A regulates deoxycytidine kinase activity via Ser-74 dephosphorylation (2014), FEBS Lett., 588, 727-732.
[Haeseleer 2013] Haeseleer, F.; Sokal, I.; Gregory, F.D.; Lee, A. Protein phosphatase 2A dephosphorylates CaBP4 and regulates CaBP4 function (2013), Invest. Ophthalmol. Vis. Sci., 54, 1214-1226.
[Taira 2013] Taira, J.; Kida, Y.; Kuwano, K.; Higashimoto, Y. Protein phosphatase 2A dephosphorylates phosphoserines in nucleocytoplasmic shuttling and secretion of high mobility group box 1 (2013), J. Biochem., 154, 299-308.
[Ilinykh 2014] Ilinykh, P.A.; Tigabu, B.; Ivanov, A.; Ammosova, T.; Obukhov, Y.; Garron, T.; Kumari, N.; Kovalskyy, D.; Platonov, M.O.; Naumchik, V.S.; Freiberg, A.N.; Nekhai, S.; Bukreyev, A. Role of protein phosphatase 1 in dephosphorylation of Ebola virus VP30 protein and its targeting for the inhibition of viral transcription (2014), J. Biol. Chem., 289, 22723-22738.
[Okamura 2013] Okamura, H.; Yoshida, K.; Yang, D.; Haneji, T. Protein phosphatase 2A Calpha regulates osteoblast differentiation and the expressions of bone sialoprotein and osteocalcin via osterix transcription factor (2013), J. Cell. Physiol., 228, 1031-1037.
[Kasa 2013] Kasa, A.; Czikora, I.; Verin, A.D.; Gergely, P.; Csortos, C. Protein phosphatase 2A activity is required for functional adherent junctions in endothelial cells (2013), Microvasc. Res., 89, 86-94.
[Chen 2014] Chen, J.; Hu, R.; Zhu, Y.; Shen, G.; Zhang, H. Arabidopsis thaliana phosphotyrosyl phosphatase activator is essential for protein phosphatase 2A holoenzyme assembly and plays important roles in hormone signaling, salt stress response, and plant development (2014), Plant Physiol., 166, 1519-1534.
[Gregorio 2014] Gregorio, L.K.; Esteves, S.L.; Fardilha, M. Protein phosphatase 1 catalytic isoforms: specificity toward interacting proteins (2014), Transl. Res., 164, 366-391.
[Uhrig 2013] Uhrig, R.G.; Labandera, A.M.; Moorhead, G.B. Arabidopsis PPP family of serine/threonine protein phosphatases: many targets but few engines (2013), Trends Plant Sci., 18, 505-513.
[Peti 2015] Peti, W.; Page, R. Strategies to make protein serine/threonine (PP1, calcineurin) and tyrosine phosphatases (PTP1B) druggable Achieving specificity by targeting substrate and regulatory protein interaction sites (2015), Bioorg. Med. Chem., 23, 2781-2785 .
[Hollin 2016] Hollin, T.; De Witte, C.; Lenne, A.; Pierrot, C.; Khalife, J. Analysis of the interactome of the Ser/Thr protein phosphatase type 1 in Plasmodium falciparum (2016), BMC Genomics, 17, 246 .
[Zhi 2015] Zhi, X.; Zhang, H.; He, C.; Wei, Y.; Bian, L.; Li, G. Serine/threonine protein phosphatase-5 accelerates cell growth and migration in human glioma (2015), Cell. Mol. Neurobiol., 35, 669-677 .
[Zhao 2018] Zhao, L.; Lu, Z.; He, X.; Mughal, M.; Fang, R.; Zhou, Y.; Zhao, J.; Gasser, R.; Grevelding, C.; Ye, Q.; Hu, M. Serine/threonine protein phosphatase 1 (PP1) controls growth and reproduction in Schistosoma japonicum (2018), FASEB J., 32, 6626-6642 .
[Chawla 2017] Chawla, S.; Kundu, D.; Randhawa, A.; Mondal, A.K. The serine/threonine phosphatase DhSIT4 modulates cell cycle, salt tolerance and cell wall integrity in halo tolerant yeast Debaryomyces hansenii (2017), Gene, 606, 1-9 .
[Janczarek 2018] Janczarek, M.; Vinardell, J.M.; Lipa, P.; Karas, M. Hanks-type Serine/threonine protein kinases and phosphatases in bacteria roles in signaling and adaptation to various environments (2018), Int. J. Mol. Sci., 19, 2872-2901 .
[Chen 2016b] Chen, E.; Choy, M.S.; Petrenyi, K.; Konya, Z.; Erdoedi, F.; Dombradi, V.; Peti, W.; Page, R. Molecular insights into the fungus-specific serine/threonine protein phosphatase Z1 in Candida albicans (2016), mBio, 7, e00872-16 .
[Hoffman 2017] Hoffman, A.; Taleski, G.; Sontag, E. The protein serine/threonine phosphatases PP2A, PP1 and calcineurin A triple threat in the regulation of the neuronal cytoskeleton (2017), Mol. Cell. Neurosci., 84, 119-131 .
[Xu 2017] Xu, P.; Yong, B.; Shao, H.; Shen, J.; He, B.; Ma, Q.; Yuan, X.; Wang, Y. Cloning and characterization of a serine/threonine protein phosphatase 2A-encoding gene IbPP2A1 from Ipomoea batatas (L.) lam (2017), Turk. J. Biol., 41, 148-157 .